Mechanistic studies of a novel C-S lyase in ergothioneine biosynthesis: the involvement of a sulfenic acid intermediate
Mechanistic studies of a novel C-S lyase in ergothioneine biosynthesis: the involvement of a sulfenic acid intermediate. Heng Song, et al. Sci Rep. 2015;5:11870. PMC4493562, F1

(A) The M. Smegmatis ergothioneine biosyntetic pathway (EgtA-EgtE catalysis). (B) The fungal N.crassa ergothioneine biosynthetic pathway (Egt1).
